MNXR197423: ascorbate phosphorylation IV

Reaction: L-ascorbic acid 2-phosphate + acetate = 2 H(+) + acetyl phosphate + L-ascorbate
Mass and charge balanced.
Compounds:
- L-ascorbic acid 2-phosphate (MNXM1370746; chebi:167162), C6H9O9P, charge 0, SMILES O=C1O[C@H]([C@@H](O)CO)C(O)=C1OP(=O)(O)O
- acetate (MNXM26; chebi:30089), C2H3O2, charge -1, SMILES CC(=O)[O-]
- H(+) (MNXM1; mnx:PROTON), H, charge 1, SMILES [H+]
- acetyl phosphate (MNXM280; chebi:22191), C2H3O5P, charge -2, SMILES CC(=O)OP(=O)([O-])[O-]
- L-ascorbate (MNXM727871; chebi:38290), C6H7O6, charge -1, SMILES O=C1O[C@H]([C@@H](O)CO)C([O-])=C1O
EC numbers: 2.7.1

The same reaction in each source database:
- MetaCyc ASCORBATE-PHOSPHORYLATION-IV-RXN (ascorbate phosphorylation IV): L-ascorbate + acetyl phosphate = H+ + 2-phospho-L-ascorbate + acetate
